Reaction: UDP + H(+) + quercitrin = UDP-beta-L-rhamnose + quercetin
Mass and charge balanced.

The same reaction in each source database:
- KEGG: Quercetin + UDP-L-rhamnose <=> Quercitrin + UDP
- Rhea: quercetin + UDP-beta-L-rhamnose = quercitrin + UDP + H(+)
- ModelSEED: Quercetin + UDP-L-rhamnose = UDP + Quercitrin

Names: UDP-L-rhamnose:quercetin 3-O-rhamnosyltransferase; R09803
EC numbers: 2.4.1.-
Source identifiers: KEGG R09803, Rhea 61160, ModelSEED rxn16644
MetaNetX MNXR143685
